Ligand: DCLK3
Organism: Homo sapiens
Protein name: Serine/threonine-protein kinase DCLK3

Receptors in cell-cell communication lists:
- RAMP1 (Receptor activity-modifying protein 1): listed by Cellinker (via LIANA)
- RAMP2 (Receptor activity-modifying protein 2): listed by Cellinker (via LIANA)
- RAMP3 (Receptor activity-modifying protein 3): listed by Cellinker (via LIANA)